Equation: tRNA(Tyr) + L-tyrosine + ATP = L-tyrosyl-tRNA(Tyr) + AMP + diphosphate + H(+)
Left side:
- tRNA(Tyr): GENERIC:9707; reactive part AMP 3'-end residue (CHEBI:78442)
- L-tyrosine [L-tyrosine zwitterion]: CHEBI:58315; formula C9H11NO3, charge 0; SMILES [NH3+][C@@H](Cc1ccc(O)cc1)C(=O)[O-]
- ATP [ATP(4−)]: CHEBI:30616; formula C10H12N5O13P3, charge -4; SMILES Nc1ncnc2c1ncn2[C@@H]1O[C@H](COP(=O)([O-])OP(=O)([O-])OP(=O)([O-])[O-])[C@@H](O)[C@H]1O
Right side:
- L-tyrosyl-tRNA(Tyr): GENERIC:9706; reactive part 3'-(L-tyrosyl)adenylyl group (CHEBI:78536)
- AMP [adenosine 5'-monophosphate(2−)]: CHEBI:456215; formula C10H12N5O7P, charge -2; SMILES Nc1ncnc2c1ncn2[C@@H]1O[C@H](COP(=O)([O-])[O-])[C@@H](O)[C@H]1O
- diphosphate [diphosphate(3−)]: CHEBI:33019; formula HO7P2, charge -3; SMILES O=P([O-])([O-])OP(=O)([O-])O
- H(+) [hydron]: CHEBI:15378; formula H, charge 1; SMILES [H+]
Reaction SMILES (left to right): *P(=O)([O-])OC[C@H]1O[C@@H](N2C=NC3=C(N)N=CN=C32)[C@H](O)[C@@H]1O.[NH3+][C@@H](CC1=CC=C(O)C=C1)C(=O)[O-].NC1=NC=NC2=C1N=CN2[C@@H]1O[C@H](COP(=O)([O-])OP(=O)([O-])OP(=O)([O-])[O-])[C@@H](O)[C@H]1O>>*P(=O)([O-])OC[C@H]1O[C@@H](N2C=NC3=C2N=CN=C3N)[C@H](O)[C@@H]1OC(=O)[C@@H](N)CC1=CC=C(O)C=C1.NC1=NC=NC2=C1N=CN2[C@@H]1O[C@H](COP(=O)([O-])[O-])[C@@H](O)[C@H]1O.O=P([O-])([O-])OP(=O)([O-])O.[H+]
Status: approved, chemically balanced.

- Methylocella silvestris (strain DSM 15510 / CIP 108128 / LMG 27833 / NCIMB 13906 / BL2): tyrS (B8EI82; by sequence model)
- Methylococcus capsulatus (strain ATCC 33009 / NCIMB 11132 / Bath): tyrS (Q60AU5; by sequence model)
- Moorella thermoacetica (strain ATCC 39073 / JCM 9320): tyrS (Q2RHS8; by sequence model)
- Mus musculus (Mouse): Yars2 (Q8BYL4; by similarity); Yars1 (Q91WQ3; physiological direction left-to-right; by similarity)
- Mycobacterium bovis (strain ATCC BAA-935 / AF2122/97): tyrS (P67612; by sequence model)
- Mycobacterium leprae (strain TN): tyrS (Q49900; by sequence model)
- Mycobacterium sp. (strain JLS): tyrS (A3Q0S2; by sequence model)
- Mycobacterium sp. (strain KMS): tyrS (A1UH85; by sequence model)
- Mycobacterium sp. (strain MCS): tyrS (Q1B7S2; by sequence model)
- Mycobacterium tuberculosis (strain ATCC 25618 / H37Rv): tyrS (P9WFT1; by sequence model)
- Mycobacterium tuberculosis (strain CDC 1551 / Oshkosh): tyrS (P9WFT0; by sequence model)
- Mycolicibacterium fortuitum (Mycobacterium fortuitum): tyrS (Q9EUU8; by sequence model)
- Mycolicibacterium paratuberculosis (strain ATCC BAA-968 / K-10) (Mycobacterium paratuberculosis): tyrS (Q740F5; by sequence model)
- Mycoplasma capricolum subsp. capricolum (strain California kid / ATCC 27343 / NCTC 10154): tyrS (Q2SRK6; by sequence model)
- Mycoplasma mobile (strain ATCC 43663 / 163K / NCTC 11711) (Mesomycoplasma mobile): tyrS (Q6KH97; by sequence model)
- Mycoplasma mycoides subsp. mycoides SC (strain CCUG 32753 / NCTC 10114 / PG1): tyrS (Q6MST3; by sequence model)
- Mycoplasmoides gallisepticum (strain R(low / passage 15 / clone 2)) (Mycoplasma gallisepticum): tyrS (Q7NBH9; by sequence model)
- Mycoplasmoides genitalium (strain ATCC 33530 / DSM 19775 / NCTC 10195 / G37) (Mycoplasma genitalium): tyrS (P47693; by sequence model)
- Mycoplasmoides pneumoniae (strain ATCC 29342 / M129 / Subtype 1) (Mycoplasma pneumoniae): tyrS (P75122; by sequence model)
- Mycoplasmopsis agalactiae (strain NCTC 10123 / CIP 59.7 / PG2) (Mycoplasma agalactiae): tyrS (A5IZH1; by sequence model)
- Mycoplasmopsis pulmonis (strain UAB CTIP) (Mycoplasma pulmonis): tyrS (Q98Q81; by sequence model)
- Mycoplasmopsis synoviae (strain 53) (Mycoplasma synoviae): tyrS (Q4A5E2; by sequence model)
- Nanoarchaeum equitans (strain Kin4-M): tyrS (Q74MD3; by sequence model)
- Natronomonas pharaonis (strain ATCC 35678 / DSM 2160 / CIP 103997 / JCM 8858 / NBRC 14720 / NCIMB 2260 / Gabara) (Halobacterium pharaonis): tyrS (Q3IQU8; by sequence model)
- Neisseria gonorrhoeae (strain ATCC 700825 / FA 1090): tyrS (Q5FAF7; by sequence model)
- Neisseria gonorrhoeae (strain NCCP11945): tyrS (B4RP13; by sequence model)
- Neisseria meningitidis serogroup A / serotype 4A (strain DSM 15465 / Z2491): tyrS (Q9JVY6; by sequence model)
- Neisseria meningitidis serogroup B (strain ATCC BAA-335 / MC58): tyrS (Q9JXY5; by sequence model)
- Neisseria meningitidis serogroup C (strain 053442): tyrS (A9M1J5; by sequence model)
- Neisseria meningitidis serogroup C / serotype 2a (strain ATCC 700532 / DSM 15464 / FAM18): tyrS (A1KS60; by sequence model)
- Neurospora crassa (strain ATCC 24698 / 74-OR23-1A / CBS 708.71 / DSM 1257 / FGSC 987): cyt-18 (P12063)
- Nitratidesulfovibrio vulgaris (strain ATCC 29579 / DSM 644 / CCUG 34227 / NCIMB 8303 / VKM B-1760 / Hildenborough) (Desulfovibrio vulgaris): tyrS (Q72DH6; by sequence model)
- Nitrobacter winogradskyi (strain ATCC 25391 / DSM 10237 / CIP 104748 / NCIMB 11846 / Nb-255): tyrS (Q3SS12; by sequence model)
- Nitrosococcus oceani (strain ATCC 19707 / BCRC 17464 / JCM 30415 / NCIMB 11848 / C-107): tyrS (Q3JCM3; by sequence model)
- Nitrosomonas europaea (strain ATCC 19718 / CIP 103999 / KCTC 2705 / NBRC 14298): tyrS (Q82UQ1; by sequence model)
- Nitrosospira multiformis (strain ATCC 25196 / NCIMB 11849 / C 71): tyrS (Q2YBR1; by sequence model)
- Nocardia farcinica (strain IFM 10152): tyrS (Q5YYA4; by sequence model)
- Nostoc sp. (strain PCC 7120 / SAG 25.82 / UTEX 2576): tyrS (Q8YSU9; by sequence model)
- Novosphingobium aromaticivorans (strain ATCC 700278 / DSM 12444 / CCUG 56034 / CIP 105152 / NBRC 16084 / F199): tyrS (Q2G6I4; by sequence model)
- Oceanobacillus iheyensis (strain DSM 14371 / CIP 107618 / JCM 11309 / KCTC 3954 / HTE831): tyrS (Q8CXA5; by sequence model)
- Oenococcus oeni (strain ATCC BAA-331 / PSU-1): tyrS (Q04D20; by sequence model)
- Oleidesulfovibrio alaskensis (strain ATCC BAA-1058 / DSM 17464 / G20) (Desulfovibrio alaskensis): tyrS (Q316W7; by sequence model)
- Onion yellows phytoplasma (strain OY-M): tyrS (Q6YQA6; by sequence model)
- Opitutus terrae (strain DSM 11246 / JCM 15787 / PB90-1): tyrS (B1ZUZ4; by sequence model)
- Orientia tsutsugamushi (strain Boryong) (Rickettsia tsutsugamushi): tyrS (A5CC73; by sequence model)
- Orientia tsutsugamushi (strain Ikeda) (Rickettsia tsutsugamushi): tyrS (B3CV32; by sequence model)
- Parabacteroides distasonis (strain ATCC 8503 / DSM 20701 / CIP 104284 / JCM 5825 / NCTC 11152): tyrS (A6LGF1; by sequence model)
- Paracoccus denitrificans (strain Pd 1222): tyrS (A1B3B3; by sequence model)
- Paramagnetospirillum magneticum (strain ATCC 700264 / AMB-1) (Magnetospirillum magneticum): tyrS (Q2W2T6; by sequence model)
- Parasynechococcus marenigrum (strain WH8102): tyrS (Q7TTW9; by sequence model)
- Pasteurella multocida (strain Pm70): tyrS (Q9CMQ8; by sequence model)
- Pectobacterium atrosepticum (strain SCRI 1043 / ATCC BAA-672) (Erwinia carotovora subsp. atroseptica): tyrS (Q6D5V2; by sequence model)
- Pectobacterium carotovorum subsp. carotovorum (strain PC1): tyrS (C6DK25; by sequence model)
- Pediococcus pentosaceus (strain ATCC 25745 / CCUG 21536 / LMG 10740 / 183-1w): tyrS (Q03HI6; by sequence model)
- Pelagibacter ubique (strain HTCC1062): tyrS (Q4FMN5; by sequence model)
- Phocaeicola vulgatus (strain ATCC 8482 / DSM 1447 / JCM 5826 / CCUG 4940 / NBRC 14291 / NCTC 11154) (Bacteroides vulgatus): tyrS (A6KZL8; by sequence model)
- Photobacterium profundum (strain SS9): tyrS (Q6LUR9; by sequence model)
- Photorhabdus laumondii subsp. laumondii (strain DSM 15139 / CIP 105565 / TT01) (Photorhabdus luminescens subsp. laumondii): tyrS1 (Q7N3W6; by sequence model); tyrS2 (Q7N9W0; by sequence model)
- Phytoplasma australiense: tyrS (B1VAA7; by sequence model)
- Phytoplasma mali (strain AT): tyrS (B3R0D7; by sequence model)
- Picrophilus torridus (strain ATCC 700027 / DSM 9790 / JCM 10055 / NBRC 100828 / KAW 2/3): tyrS (Q6L2J1; by sequence model)
- Podospora anserina (Pleurage anserina): YTS1 (P28669)
- Pongo abelii (Sumatran orangutan) (Pongo pygmaeus abelii): YARS1 (Q5R8T5; physiological direction left-to-right; by similarity)
- Porphyromonas gingivalis (strain ATCC 33277 / DSM 20709 / CIP 103683 / JCM 12257 / NCTC 11834 / 2561): tyrS (B2RHN4; by sequence model)
- Porphyromonas gingivalis (strain ATCC BAA-308 / W83): tyrS (Q7MXD8; by sequence model)
- Prochlorococcus marinus (strain MIT 9312): tyrS (Q319F8; by sequence model)
- Prochlorococcus marinus (strain MIT 9313): tyrS (Q7TUT0; by sequence model)
- Prochlorococcus marinus (strain NATL2A): tyrS (Q46JD7; by sequence model)
- Prochlorococcus marinus (strain SARG / CCMP1375 / SS120): tyrS (Q7VAP7; by sequence model)
- Prochlorococcus marinus subsp. pastoris (strain CCMP1986 / NIES-2087 / MED4): tyrS (Q7V0D7; by sequence model)
- Protochlamydia amoebophila (strain UWE25): tyrS (Q6MC06; by sequence model)
- Pseudoalteromonas translucida (strain TAC 125): tyrS1 (Q3II62; by sequence model); tyrS2 (Q3ILJ9; by sequence model)
- Pseudomonas aeruginosa (strain ATCC 15692 / DSM 22644 / CIP 104116 / JCM 14847 / LMG 12228 / 1C / PRS 101 / PAO1): tyrS1 (Q9HWP3; by sequence model); tyrS2 (Q9I5Q3; by sequence model)
- Pseudomonas aeruginosa (strain LESB58): tyrS (B7V6L2; by sequence model)
- Pseudomonas aeruginosa (strain UCBPP-PA14): tyrS (Q02SV2; by sequence model)
- Pseudomonas fluorescens (strain ATCC BAA-477 / NRRL B-23932 / Pf-5): tyrS (Q4K517; by sequence model)
- Pseudomonas fluorescens (strain Pf0-1): tyrS (Q3K5W9; by sequence model)
- Pseudomonas paraeruginosa (strain DSM 24068 / PA7) (Pseudomonas aeruginosa (strain PA7)): tyrS (A6UZV3; by sequence model)
- Pseudomonas putida (strain ATCC 47054 / DSM 6125 / CFBP 8728 / NCIMB 11950 / KT2440): tyrS (Q88QQ2; by sequence model)
- Pseudomonas savastanoi pv. phaseolicola (strain 1448A / Race 6) (Pseudomonas syringae pv. phaseolicola (strain 1448A / Race 6)): tyrS (Q48NN3; by sequence model)
- Pseudomonas syringae pv. syringae (strain B728a): tyrS (Q4ZMM7; by sequence model)
- Pseudomonas syringae pv. tomato (strain ATCC BAA-871 / DC3000): tyrS (Q889Y8; by sequence model)
- Psychrobacter arcticus (strain DSM 17307 / VKM B-2377 / 273-4): tyrS (Q4FQ91; by sequence model)
- Pyrobaculum aerophilum (strain ATCC 51768 / DSM 7523 / JCM 9630 / CIP 104966 / NBRC 100827 / IM2): tyrS2 (Q8ZW77; by sequence model); tyrS1 (Q8ZYT7; by sequence model)
- Pyrobaculum arsenaticum (strain DSM 13514 / JCM 11321 / PZ6): tyrS (A4WN67; by sequence model)
- Pyrobaculum calidifontis (strain DSM 21063 / JCM 11548 / VA1): tyrS (A3MXW0; by sequence model)
- Pyrobaculum islandicum (strain DSM 4184 / JCM 9189 / GEO3): tyrS (A1RSH9; by sequence model)
- Pyrococcus abyssi (strain GE5 / Orsay): tyrS (Q9V027; by sequence model)
- Pyrococcus furiosus (strain ATCC 43587 / DSM 3638 / JCM 8422 / Vc1): tyrS (Q8U2H3; by sequence model)
- Pyrococcus horikoshii (strain ATCC 700860 / DSM 12428 / JCM 9974 / NBRC 100139 / OT-3): tyrS (O58739; by sequence model)
- Ralstonia nicotianae (strain ATCC BAA-1114 / GMI1000) (Ralstonia solanacearum): tyrS (Q8Y240; by sequence model)
- Rattus norvegicus (Rat): Yars1 (Q4KM49; physiological direction left-to-right; by similarity); Yars2 (Q5I0L3; by similarity)
- Rhizobium meliloti (strain 1021) (Ensifer meliloti) (Sinorhizobium meliloti): tyrS (Q92PK5; by sequence model)
- Rhodopirellula baltica (strain DSM 10527 / NCIMB 13988 / SH1): tyrS (Q7UM14; by sequence model)
- Rhodopseudomonas palustris (strain ATCC BAA-98 / CGA009): tyrS (Q6N703; by sequence model)
- Rhodospirillum rubrum (strain ATCC 11170 / ATH 1.1.1 / DSM 467 / LMG 4362 / NCIMB 8255 / S1): tyrS (Q2RSR3; by sequence model)
- Rickettsia africae (strain ESF-5): tyrS (C3PNX7; by sequence model)
- Rickettsia akari (strain Hartford): tyrS (A8GNW7; by sequence model)
- Rickettsia bellii (strain RML369-C): tyrS (Q1RI22; by sequence model)
- Rickettsia canadensis (strain McKiel): tyrS (A8EYE9; by sequence model)
- Rickettsia conorii (strain ATCC VR-613 / Malish 7): tyrS (Q92HE8; by sequence model)
- Rickettsia felis (strain ATCC VR-1525 / URRWXCal2) (Rickettsia azadi): tyrS (Q4UL45; by sequence model)
- Rickettsia massiliae (strain Mtu5): tyrS (A8F228; by sequence model)
- Rickettsia peacockii (strain Rustic): tyrS (C4K0N9; by sequence model)
- Rickettsia prowazekii (strain Madrid E): tyrS (Q9ZCZ4; by sequence model)
- Rickettsia rickettsii (strain Iowa): tyrS (B0BY69; by sequence model)
- Rickettsia rickettsii (strain Sheila Smith): tyrS (A8GSQ1; by sequence model)
- Rickettsia typhi (strain ATCC VR-144 / Wilmington): tyrS (Q68WH9; by sequence model)
- Roseiflexus castenholzii (strain DSM 13941 / HLO8): tyrS (A7NK64; by sequence model)
- Roseiflexus sp. (strain RS-1): tyrS (A5UUZ9; by sequence model)
- Roseobacter denitrificans (strain ATCC 33942 / OCh 114) (Erythrobacter sp. (strain OCh 114)) (Roseobacter denitrificans): tyrS (Q164D9; by sequence model)
- Ruegeria pomeroyi (strain ATCC 700808 / DSM 15171 / DSS-3) (Silicibacter pomeroyi): tyrS (Q5LQK5; by sequence model)
- Ruegeria sp. (strain TM1040) (Silicibacter sp.): tyrS (Q1GI60; by sequence model)
- Saccharolobus islandicus (strain L.S.2.15 / Lassen #1) (Sulfolobus islandicus): tyrS (C3MJP1; by sequence model)
- Saccharolobus islandicus (strain M.14.25 / Kamchatka #1) (Sulfolobus islandicus): tyrS (C3MYZ9; by sequence model)
- Saccharolobus islandicus (strain M.16.27) (Sulfolobus islandicus): tyrS (C3N048; by sequence model)
- Saccharolobus islandicus (strain M.16.4 / Kamchatka #3) (Sulfolobus islandicus): tyrS (C4KJ87; by sequence model)
- Saccharolobus islandicus (strain Y.G.57.14 / Yellowstone #1) (Sulfolobus islandicus): tyrS (C3N8R2; by sequence model)
- Saccharolobus islandicus (strain Y.N.15.51 / Yellowstone #2) (Sulfolobus islandicus): tyrS (C3NMQ6; by sequence model)
- Saccharolobus solfataricus (strain ATCC 35092 / DSM 1617 / JCM 11322 / P2) (Sulfolobus solfataricus): tyrS (P95982; by sequence model)
- Salinibacter ruber (strain DSM 13855 / M31): tyrS (Q2S238; by sequence model)
- Salmonella agona (strain SL483): tyrS (B5F6J8; by sequence model)
- Salmonella arizonae (strain ATCC BAA-731 / CDC346-86 / RSK2980): tyrS (A9MEH2; by sequence model)
- Salmonella choleraesuis (strain SC-B67): tyrS (Q57PI8; by sequence model)
- Salmonella dublin (strain CT_02021853): tyrS (B5FIF4; by sequence model)
- Salmonella enteritidis PT4 (strain P125109): tyrS (B5QV10; by sequence model)
- Salmonella gallinarum (strain 287/91 / NCTC 13346): tyrS (B5RAL0; by sequence model)
- Salmonella heidelberg (strain SL476): tyrS (B4THC6; by sequence model)
- Salmonella newport (strain SL254): tyrS (B4T586; by sequence model)
- Salmonella paratyphi A (strain AKU_12601): tyrS (B5BKC0; by sequence model)
- Salmonella paratyphi A (strain ATCC 9150 / SARB42): tyrS (Q5PIK7; by sequence model)
- Salmonella paratyphi B (strain ATCC BAA-1250 / SPB7): tyrS (A9N034; by sequence model)
- Salmonella paratyphi C (strain RKS4594): tyrS (C0Q5T3; by sequence model)
- Salmonella schwarzengrund (strain CVM19633): tyrS (B4TV08; by sequence model)
- Salmonella typhi: tyrS (Q8XG70; by sequence model)
- Salmonella typhimurium (strain LT2 / SGSC1412 / ATCC 700720): tyrS (Q7CQK7; by sequence model)
- Schizosaccharomyces pombe (strain 972 / ATCC 24843) (Fission yeast): tys1 (O14055); msy1 (O74890; by similarity)
- Serratia proteamaculans (strain 568): tyrS (A8GDY0; by sequence model)
- Shewanella oneidensis (strain ATCC 700550 / JCM 31522 / CIP 106686 / LMG 19005 / NCIMB 14063 / MR-1): tyrS (Q8EHB3; by sequence model)
- Shigella boydii serotype 18 (strain CDC 3083-94 / BS512): tyrS (B2U2D7; by sequence model)
- Shigella boydii serotype 4 (strain Sb227): tyrS (Q320Z4; by sequence model)
- Shigella dysenteriae serotype 1 (strain Sd197): tyrS (Q32FD6; by sequence model)
- Shigella flexneri: tyrS (Q83KY0; by sequence model)
- Shigella flexneri serotype 5b (strain 8401): tyrS (Q0T4E0; by sequence model)
- Shigella sonnei (strain Ss046): tyrS (Q3Z1Z3; by sequence model)
- Shouchella clausii (strain KSM-K16) (Alkalihalobacillus clausii): tyrS (Q5WEB8; by sequence model)
- Sodalis glossinidius (strain morsitans): tyrS (Q2NT02; by sequence model)
- Staphylococcus aureus (strain COL): tyrS (Q5HF45; by sequence model)
- Staphylococcus aureus (strain JH1): tyrS (A6U2J5; by sequence model)
- Staphylococcus aureus (strain JH9): tyrS (A5ITQ1; by sequence model)
- Staphylococcus aureus (strain MRSA252): tyrS (Q6GFX9; by sequence model)
- Staphylococcus aureus (strain MSSA476): tyrS (Q6G8J9; by sequence model)
- Staphylococcus aureus (strain MW2): tyrS (Q7A0M7; by sequence model)
- Staphylococcus aureus (strain Mu3 / ATCC 700698): tyrS (A7X3G2; by sequence model)
- Staphylococcus aureus (strain Mu50 / ATCC 700699): tyrS (Q99TD5; by sequence model)
- Staphylococcus aureus (strain N315): tyrS (Q7A537; by sequence model)
- Staphylococcus aureus (strain NCTC 8325 / PS 47): tyrS (Q2FXJ5; by sequence model)
- Staphylococcus aureus (strain Newman): tyrS (A6QHR2; by sequence model)
- Staphylococcus aureus (strain USA300 / TCH1516): tyrS (A8Z2P6; by sequence model)
- Staphylococcus aureus (strain USA300): tyrS (Q2FG09; by sequence model)
- Staphylococcus aureus (strain bovine RF122 / ET3-1): tyrS (Q2YTG1; by sequence model)
- Staphylococcus carnosus (strain TM300): tyrS (B9DN75; by sequence model)
- Staphylococcus epidermidis (strain ATCC 12228 / FDA PCI 1200): tyrS (Q8CS48; by sequence model)
- Staphylococcus epidermidis (strain ATCC 35984 / DSM 28319 / BCRC 17069 / CCUG 31568 / BM 3577 / RP62A): tyrS (Q5HNH6; by sequence model)
- Staphylococcus haemolyticus (strain JCSC1435): tyrS (Q4L774; by sequence model)
- Staphylococcus saprophyticus subsp. saprophyticus (strain ATCC 15305 / DSM 20229 / NCIMB 8711 / NCTC 7292 / S-41): tyrS (Q49YG2; by sequence model)
- Streptococcus agalactiae serotype III (strain NEM316): tyrS (Q8E7K0; by sequence model)
- Streptococcus agalactiae serotype Ia (strain ATCC 27591 / A909 / CDC SS700): tyrS (Q3K3L4; by sequence model)
- Streptococcus agalactiae serotype V (strain ATCC BAA-611 / 2603 V/R): tyrS (Q8E241; by sequence model)
- Streptococcus equi subsp. equi (strain 4047): tyrS (C0M6G7; by sequence model)
- Streptococcus equi subsp. zooepidemicus (strain H70): tyrS (C0MEE0; by sequence model)
- Streptococcus equi subsp. zooepidemicus (strain MGCS10565): tyrS (B4U045; by sequence model)
- Streptococcus gordonii (strain Challis / ATCC 35105 / BCRC 15272 / CH1 / DL1 / V288): tyrS (A8AZI5; by sequence model)
- Streptococcus mutans serotype c (strain ATCC 700610 / UA159): tyrS (Q8DS44; by sequence model)
- Streptococcus pneumoniae (strain 70585): tyrS (C1CAS7; by sequence model)
- Streptococcus pneumoniae (strain ATCC 700669 / Spain 23F-1): tyrS (B8ZPM2; by sequence model)
- Streptococcus pneumoniae (strain ATCC BAA-255 / R6): tyrS (Q8DN52; by sequence model)
- Streptococcus pneumoniae (strain CGSP14): tyrS (B2IN18; by sequence model)
- Streptococcus pneumoniae (strain Hungary19A-6): tyrS (B1I9G6; by sequence model)
- Streptococcus pneumoniae (strain JJA): tyrS (C1CH28; by sequence model)
- Streptococcus pneumoniae (strain P1031): tyrS (C1CN46; by sequence model)
- Streptococcus pneumoniae (strain Taiwan19F-14): tyrS (C1CU03; by sequence model)
- Streptococcus pneumoniae serotype 19F (strain G54): tyrS (B5E3A7; by sequence model)
- Streptococcus pneumoniae serotype 2 (strain D39 / NCTC 7466): tyrS (Q04I74; by sequence model)
- Streptococcus pneumoniae serotype 4 (strain ATCC BAA-334 / TIGR4): tyrS (Q97NE3; by sequence model)
- Streptococcus pyogenes serotype M1: tyrS (Q9A1U3; by sequence model)
- Streptococcus pyogenes serotype M12 (strain MGAS2096): tyrS (Q1JE22; by sequence model)
- Streptococcus pyogenes serotype M12 (strain MGAS9429): tyrS (Q1JNY0; by sequence model)
- Streptococcus pyogenes serotype M18 (strain MGAS8232): tyrS (Q8P2Y5; by sequence model)
- Streptococcus pyogenes serotype M2 (strain MGAS10270): tyrS (Q1JJ25; by sequence model)
- Streptococcus pyogenes serotype M28 (strain MGAS6180): tyrS (Q48VR3; by sequence model)
- Streptococcus pyogenes serotype M3 (strain ATCC BAA-595 / MGAS315): tyrS (P0DG62; by sequence model)
- Streptococcus pyogenes serotype M3 (strain SSI-1): tyrS (P0DG63; by sequence model)
- Streptococcus pyogenes serotype M4 (strain MGAS10750): tyrS (Q1J8X3; by sequence model)
- Streptococcus pyogenes serotype M49 (strain NZ131): tyrS (B5XJ70; by sequence model)
- Streptococcus pyogenes serotype M5 (strain Manfredo): tyrS (A2RC49; by sequence model)
- Streptococcus pyogenes serotype M6 (strain ATCC BAA-946 / MGAS10394): tyrS (Q5XE99; by sequence model)
- Streptococcus suis (strain 98HAH33): tyrS (A4VYU1; by sequence model)
- Streptococcus thermophilus (strain ATCC BAA-250 / LMG 18311): tyrS1 (Q5M2F3; by sequence model); tyrS2 (Q5M4D1)
- Streptococcus thermophilus (strain ATCC BAA-491 / LMD-9): tyrS (Q03IK0; by sequence model)
- Streptococcus thermophilus (strain CNRZ 1066): tyrS1 (Q5LXV1; by sequence model); tyrS2 (Q5LZR6)
- Streptococcus uberis (strain ATCC BAA-854 / 0140J): tyrS (B9DSZ3; by sequence model)
- Streptomyces avermitilis (strain ATCC 31267 / DSM 46492 / JCM 5070 / NBRC 14893 / NCIMB 12804 / NRRL 8165 / MA-4680): tyrS (Q829F2; by sequence model)
- Streptomyces coelicolor (strain ATCC BAA-471 / A3(2) / M145): tyrS (Q9RJ50; by sequence model)
- Streptomyces griseus subsp. griseus (strain JCM 4626 / CBS 651.72 / NBRC 13350 / KCC S-0626 / ISP 5235): tyrS (B1W1W0; by sequence model)
- Sulfolobus acidocaldarius (strain ATCC 33909 / DSM 639 / JCM 8929 / NBRC 15157 / NCIMB 11770): tyrS (Q4JCH6; by sequence model)
- Sulfurimonas denitrificans (strain ATCC 33889 / DSM 1251) (Thiomicrospira denitrificans (strain ATCC 33889 / DSM 1251)): tyrS (Q30SN2; by sequence model)
- Sulfurisphaera tokodaii (strain DSM 16993 / JCM 10545 / NBRC 100140 / 7) (Sulfolobus tokodaii): tyrS (Q96YV3; by sequence model)
- Symbiobacterium thermophilum (strain DSM 24528 / JCM 14929 / IAM 14863 / T): tyrS (Q67QD6; by sequence model)
- Synechococcus elongatus (strain ATCC 33912 / PCC 7942 / FACHB-805) (Anacystis nidulans R2): tyrS (Q31K19; by sequence model)
- Synechococcus sp. (strain ATCC 27144 / PCC 6301 / SAUG 1402/1) (Anacystis nidulans): tyrS (Q5N1U0; by sequence model)
- Synechococcus sp. (strain CC9605): tyrS (Q3AHU0; by sequence model)
- Synechococcus sp. (strain CC9902): tyrS (Q3AZE2; by sequence model)
- Synechococcus sp. (strain JA-2-3B'a(2-13)) (Cyanobacteria bacterium Yellowstone B-Prime): tyrS (Q2JIV0; by sequence model)
- Synechococcus sp. (strain JA-3-3Ab) (Cyanobacteria bacterium Yellowstone A-Prime): tyrS (Q2JSX8; by sequence model)
- Synechocystis sp. (strain ATCC 27184 / PCC 6803 / Kazusa): tyrS (P73141; by sequence model)
- Syntrophotalea carbinolica (strain DSM 2380 / NBRC 103641 / GraBd1) (Pelobacter carbinolicus): tyrS (Q3A220; by sequence model)
- Syntrophus aciditrophicus (strain SB): tyrS (Q2LR98; by sequence model)
- Thermobifida fusca (strain YX): tyrS (Q47N93; by sequence model)
- Thermococcus gammatolerans (strain DSM 15229 / JCM 11827 / EJ3): tyrS (C5A5R0; by sequence model)
- Thermococcus kodakarensis (strain ATCC BAA-918 / JCM 12380 / KOD1) (Pyrococcus kodakaraensis (strain KOD1)): tyrS (Q5JF63; by sequence model)
- Thermococcus onnurineus (strain NA1): tyrS (B6YWK6; by sequence model)
- Thermococcus sibiricus (strain DSM 12597 / MM 739): tyrS (C6A0Z6; by sequence model)
- Thermoplasma acidophilum (strain ATCC 25905 / DSM 1728 / JCM 9062 / NBRC 15155 / AMRC-C165): tyrS (Q9HKT3; by sequence model)
- Thermoplasma volcanium (strain ATCC 51530 / DSM 4299 / JCM 9571 / NBRC 15438 / GSS1): tyrS (Q979Z1; by sequence model)
- Thermosynechococcus vestitus (strain NIES-2133 / IAM M-273 / BP-1): tyrS (Q8DMR1; by sequence model)
- Thermotoga maritima (strain ATCC 43589 / DSM 3109 / JCM 10099 / NBRC 100826 / MSB8): tyrS (Q9WYU8; by sequence model)
- Thermus thermophilus (strain ATCC 27634 / DSM 579 / HB8): tyrS (Q5SIH0; by sequence model)
- Thermus thermophilus (strain ATCC BAA-163 / DSM 7039 / HB27): tyrS (P83453; by sequence model)
- Thiobacillus denitrificans (strain ATCC 25259 / T1): tyrS (Q3SLJ8; by sequence model)
- Treponema denticola (strain ATCC 35405 / DSM 14222 / CIP 103919 / JCM 8153 / KCTC 15104): tyrS (Q73PD8; by sequence model)
- Treponema pallidum (strain DSM 117211 / Nichols): tyrS (O83806; by sequence model)
- Trichormus variabilis (strain ATCC 29413 / PCC 7937) (Anabaena variabilis): tyrS (Q3MEN7; by sequence model)
- Tropheryma whipplei (strain TW08/27) (Whipple's bacillus): tyrS (Q83HH5; by sequence model)
- Tropheryma whipplei (strain Twist) (Whipple's bacillus): tyrS (Q83GS7; by sequence model)
- Ureaplasma parvum serovar 3 (strain ATCC 27815 / 27 / NCTC 11736): tyrS (B1AIA6; by sequence model)
- Ureaplasma parvum serovar 3 (strain ATCC 700970): tyrS (Q9PR27; by sequence model)
- Ureaplasma urealyticum serovar 10 (strain ATCC 33699 / Western): tyrS (B5ZAU9; by sequence model)
- Vairimorpha ceranae (strain BRL01) (Microsporidian parasite) (Nosema ceranae): NCER_100158 (C4V6W1)
- Vibrio cholerae serotype O1 (strain ATCC 39315 / El Tor Inaba N16961): tyrS2 (Q9KU92; by sequence model); tyrS1 (Q9KUQ0; by sequence model)
- Vibrio parahaemolyticus serotype O3:K6 (strain RIMD 2210633): tyrS1 (Q87J85; by sequence model); tyrS2 (Q87LY8; by sequence model)
- Vibrio vulnificus (strain CMCP6): tyrS1 (Q8D5N2; by sequence model); tyrS2 (Q8DBX3; by sequence model)
- Vibrio vulnificus (strain YJ016): tyrS1 (Q7MCN7; by sequence model); tyrS2 (Q7MHZ4; by sequence model)
- Wigglesworthia glossinidia brevipalpis: tyrS (Q8D2L6; by sequence model)
- Wolbachia pipientis subsp. Culex pipiens (strain wPip): tyrS (B3CM50; by sequence model)
- Wolbachia pipientis wMel: tyrS (Q73G50; by sequence model)
- Wolbachia sp. subsp. Brugia malayi (strain TRS): tyrS (Q5GT37; by sequence model)
- Wolbachia sp. subsp. Drosophila simulans (strain wRi): tyrS (C0R4X5; by sequence model)
- Wolinella succinogenes (strain ATCC 29543 / DSM 1740 / CCUG 13145 / JCM 31913 / LMG 7466 / NCTC 11488 / FDC 602W) (Vibrio succinogenes): tyrS (Q7MAH6; by sequence model)
- Xanthobacter versatilis: tyrS (A7INU9; by sequence model)
- Xanthomonas campestris pv. campestris (strain 8004): tyrS (Q4UPQ9; by sequence model)
- Xanthomonas campestris pv. campestris (strain ATCC 33913 / DSM 3586 / NCPPB 528 / LMG 568 / P 25): tyrS (Q8P475; by sequence model)
- Xanthomonas citri pv. citri (strain 306): tyrS (Q8PFT1; by sequence model)
- Xanthomonas euvesicatoria pv. vesicatoria (strain 85-10) (Xanthomonas campestris pv. vesicatoria): tyrS (Q3BNC2; by sequence model)
- Xanthomonas oryzae pv. oryzae (strain KACC10331 / KXO85): tyrS (Q5H5K1; by sequence model)
- Xanthomonas oryzae pv. oryzae (strain MAFF 311018): tyrS (Q2P892; by sequence model)
- Xenopus laevis (African clawed frog): yars1 (Q7ZX51; physiological direction left-to-right; by similarity)
- Xenopus tropicalis (Western clawed frog) (Silurana tropicalis): yars1 (Q6DIJ1; physiological direction left-to-right; by similarity)
- Xylella fastidiosa (strain 9a5c): tyrS (Q9PGX7; by sequence model)
- Xylella fastidiosa (strain Temecula1 / ATCC 700964): tyrS (Q87F06; by sequence model)
- Yersinia enterocolitica serotype O:8 / biotype 1B (strain NCTC 13174 / 8081): tyrS (A1JNV3; by sequence model)
- Yersinia pestis: tyrS (Q8ZE20; by sequence model)
- Yersinia pestis (strain Pestoides F): tyrS (A4TIS1; by sequence model)
- Yersinia pestis bv. Antiqua (strain Angola): tyrS (A9QZ95; by sequence model)
- Yersinia pestis bv. Antiqua (strain Antiqua): tyrS (Q1C791; by sequence model)
- Yersinia pestis bv. Antiqua (strain Nepal516): tyrS (Q1CIM5; by sequence model)
- Yersinia pseudotuberculosis serotype I (strain IP32953): tyrS (Q66A49; by sequence model)
- Yersinia pseudotuberculosis serotype IB (strain PB1/+): tyrS (B2K5H0; by sequence model)
- Yersinia pseudotuberculosis serotype O:1b (strain IP 31758): tyrS (A7FHM0; by sequence model)
- Yersinia pseudotuberculosis serotype O:3 (strain YPIII): tyrS (B1JJR1; by sequence model)
- Zymomonas mobilis subsp. mobilis (strain ATCC 31821 / ZM4 / CP4): tyrS (Q5NLZ3; by sequence model)

Literature: PMID:4563531, PMID:13792726, PMID:2504923, PMID:13598741, PMID:17997975, PMID:13715350, PMID:15779907, PMID:10966471

Enzyme classification: EC 6.1.1.1, tyrosine--tRNA ligase
Gene Ontology function: GO:0004831 tyrosine-tRNA ligase activity
Cross-references: EcoCyc TYROSINE--TRNA-LIGASE-RXN; MetaCyc TYROSINE--TRNA-LIGASE-RXN; KEGG R02918
Rhea entry RHEA:10220. (part 2 of 2)
